BUD7 (SGD:S000005825)
GO-CAM causal activity model. Organism: Saccharomyces cerevisiae S288C.

Annotated activities:
- BUD7 acts in chitin biosynthetic process [physical interaction: PMID 16498409]
- BUD7 has no recorded molecular function [no data found: GO_REF:0000015]
- BUD7 acts in Golgi to plasma membrane transport [genetic interaction: PMID 16498409]
- BUD7 acts in cellular bud site selection [mutant phenotype: PMID 8657162]
Other statements:
- BUD7 (located in trans-Golgi network transport vesicle) [direct assay: PMID 16498409]
- BUD7 (part of exomer complex) [direct assay: PMID 17000877]